Regulon: PerR regulon
Species: Streptococcus suis 05ZYH33
Database: RegPrecise 3
Biological process: Iron homeostasis; Manganese homeostasis; Oxidative stress response
Effector: Iron ion, (Fe2+); Manganese ion, (Mn2+); Hydrogen peroxide
Regulator family: FUR
Regulator locus tag: SSU05_0310
Regulog: PerR - Streptococcaceae
Regulator type: Transcription factor
Regulation mode: repressor
Size: 7 genes in 4 operons
Method: comparative genomics reconstruction; positions are relative to the first gene's start codon

Regulated operons:
- perR. Site: TTAGAATTTTTATAA at -38 (score 5.4). Genes: perR (SSU05_0310): Peroxide stress response transcriptional regulator PerR, Fur family.
- mgrA. Site: TTATAATTATTATAA at -34 (score 5.9). Genes: mgrA (SSU05_1689): Non-specific DNA-binding protein / Iron-binding ferritin-like antioxidant protein / Ferroxidase (EC 1.16.3.1).
- pmtA. Sites: TTAGAATTATTATAA at -146 (score 5.8); TTATAATCGTTATAA at -114 (score 5.6); TGATAATAATTCTAA at -85 (score 5.2). Genes: pmtA (SSU05_0309): Predicted cation transporting ATPase.
- metQ-hmrB-metN-metP. Site: ATACAATGATTGTAA at -489 (score 4.1). Genes: metQ (SSU05_1771): Methionine ABC transporter, substrate-binding protein; hmrB (SSU05_1770): N-acyl-L-amino acid amidohydrolase (EC 3.5.1.14); metN (SSU05_1769): Methionine ABC transporter, ATP-binding protein; metP (SSU05_1768): Methionine ABC transporter, permease protein.
